# glucan 1,6-alpha-isomaltosidase
KEGG ortholog K20847
Symbol: g2d
EC: 3.2.1.94

[Functional classification]
- KEGG Orthology (KO) > Not Included in Pathway or Brite > Unclassified: metabolism > Enzymes with EC numbers
- Enzymes > 3. Hydrolases > 3.2  Glycosylases > 3.2.1  Glycosidases, i.e. enzymes that hydrolyse O- and S-glycosyl compounds > 3.2.1.94  glucan 1,6-alpha-isomaltosidase

[Cross-references]
- GO: 0033923
- CAZy: GH27

[References]
- Sawai T et al. A bacterial dextranase releasing only isomaltose from dextrans. J Biochem 75:105-12 (1974) PMID:4826536
